Organism: Aspergillus alliaceus ATCC 20738
Core enzymes: NRPS, TC (Pyr4), PT (PaxC), PPPS

Genes, in cluster order
- aceQ (UOH28366.1): cytochrome P450 monooxygenase AceQ
- aceR (UOH28367.1): cytochrome P450 monooxygenase AceR
- aceT (UOH28375.1): methyltransferase AceT
- aceP (UOH28369.1): cytochrome P450 monooxygenase AceP
- aceC (UOH28370.1): prenyltransferase AceC
- aceB (UOH28368.1): terpene cyclase AceB
- aceM (UOH28371.1): FAD-dependent monooxygenase AceM
- aceA (UOH28372.1): hypothetical protein AceA
- aceG (UOH28373.1): geranylgeranyl pyrophosphate synthase AceG
- aceN (UOH28374.1): nonribosomal peptide synthetase AceN

References: PMID 35315670, doi:10.1021/acs.orglett.2c00473

The cluster makes 14-(N,N-dimethylleucyloxy)paspalinine (FunBGCs FBGC00178).